Btla (MGI:MGI:2658978)
Organism: Mus musculus
Type: Gene Ontology causal activity model

Annotated activities:
- Btla acts causally upstream of or within negative regulation of B cell proliferation [PMID 12796776]
- Btla acts causally upstream of or within negative regulation of alpha-beta T cell proliferation [PMID 15568026]
- Btla acts causally upstream of or within immune response-regulating cell surface receptor signaling pathway [PMID 15568026]
- Btla acts causally upstream of or within cell surface receptor signaling pathway (occurs in T cell) [PMID 15568026]
- Btla acts causally upstream of or within negative regulation of T cell proliferation [PMID 12796776]
- Btla has protein binding; input Tnfrsf14 [PMID 15568026]
- Btla has protein binding; input Ptpn11 [PMID 15568026]
- Btla has protein binding; input Sirpa [PMID 12796776]
- Btla has signaling receptor activity [PMID 12920180]
Other statements:
- Btla (located in external side of plasma membrane (part of lymphocyte)) [PMID 15568026]
- Btla (located in plasma membrane) [PMID 12796776]